Methyl Parathion
Chironomus tentans, Comparative Toxicogenomics Database, MeSH D008743

Methyl Parathion results in decreased activity of protein:
- ACHE (PMID 11534899)
